Relations of Homo sapiens ZNF781 in Comparative Toxicogenomics Database, through Pathway Commons

ZNF781 is affected by Arsenic [PMID 25304211]; arsenite(3-) [PMID 23974009]; benzo[a]pyrene [PMID 27901495]; bisphenol A [PMID 31601247]; copper(II) sulfate [PMID 19549813]; fulvestrant [PMID 31601247]; methylmercury chloride [PMID 28001369]; nickel atom [PMID 25583101]; valproic acid [PMID 25979313]; vorinostat [PMID 27188386].